MNXR110782: R07074

Reaction: Bromobenzene-2,3-oxide = 2-bromophenol
Mass and charge balanced.

The same reaction in each source database:
- KEGG R07074: Bromobenzene-2,3-oxide <=> 2-Bromophenol
- ModelSEED rxn04877 (R07074): Bromobenzene-2,3-oxide = 2-Bromophenol
- VMH HMR_7049: 2-Bromophenol => Bromobenzene-2,3-Oxide
